Reaction: mithramycin (MNXM12269) + NADP(+) (MNXM5) = mithramycin DK (MNXM12270) + H(+) (MNXM1) + NADPH (MNXM738702)
Mass and charge balanced.
Compounds:
- mithramycin (MNXM12269; chebi:31856), C52H76O24, charge 0, SMILES CO[C@H](C(=O)[C@@H](O)[C@@H](C)O)[C@@H]1CC2=C(C(=O)[C@H]1O[C@H]1C[C@@H](O[C@H]3C[C@@H](O[C@H]4C[C@](C)(O)[C@H](O)[C@@H](C)O4)[C@@H](O)[C@@H](C)O3)[C@H](O)[C@@H](C)O1)C(O)=C1C(=C2)C=C(O[C@H]2C[C@@H](O[C@H]3C[C@@H](O)[C@H](O)[C@@H](C)O3)[C@H](O)[C@@H](C)O2)C(C)=C1O
- NADP(+) (MNXM5; chebi:58349), C21H25N7O17P3, charge -3, SMILES NC(=O)C1=CC=C[N+]([C@@H]2O[C@H](COP(=O)([O-])OP(=O)([O-])OC[C@H]3O[C@@H](N4C=NC5=C4N=CN=C5N)[C@H](OP(=O)([O-])[O-])[C@@H]3O)[C@@H](O)[C@H]2O)=C1
- mithramycin DK (MNXM12270; chebi:81906), C52H74O24, charge 0, SMILES CO[C@H](C(=O)[C@@H](O)C(C)=O)[C@@H]1CC2=CC3=CC(O[C@H]4C[C@@H](O[C@H]5C[C@@H](O)[C@H](O)[C@@H](C)O5)[C@H](O)[C@@H](C)O4)=C(C)C(O)=C3C(O)=C2C(=O)[C@H]1O[C@H]1C[C@@H](O[C@H]2C[C@@H](O[C@H]3C[C@](C)(O)[C@H](O)[C@@H](C)O3)[C@@H](O)[C@@H](C)O2)[C@H](O)[C@@H](C)O1
- H(+) (MNXM1; mnx:PROTON), H, charge 1, SMILES [H+]
- NADPH (MNXM738702; chebi:57783), C21H26N7O17P3, charge -4, SMILES NC(=O)C1=CN([C@@H]2O[C@H](COP(=O)([O-])OP(=O)([O-])OC[C@H]3O[C@@H](N4C=NC5=C4N=CN=C5N)[C@H](OP(=O)([O-])[O-])[C@@H]3O)[C@@H](O)[C@H]2O)C=CC1

The same reaction in each source database:
- MetaCyc: mithramycin + NADP+ <= mithramycin DK + NADPH + H+
- ModelSEED: NADP + Plicamycin = NADPH + H+ + Mithramycin DK

Names: mithramycin dehydrogenase; RXN-13385.c
EC numbers: 1.1.1; 1.1.1.-
Source identifiers: MetaCyc RXN-13385, ModelSEED rxn23634
MetaNetX MNXR118058
